Impact of SIRT1 knockout on selected cellular pathways and protein complexes
Quantitative Acetylome Analysis Reveals the Roles of SIRT1 in Regulating Diverse Substrates and Cellular Pathways. Yue Chen, et al. Mol Cell Proteomics. 2012 Oct;11(10):1048-1062. PMC3494151, Fig. 4

Impact of SIRT1 knockout on selected cellular pathways and protein complexes. SIRT1 modulates acetylation levels on (A) the subunits of the long-patch base excision repair (BER) complex in the DNA repair pathway, (B) Notch co-activator and corepressor complexes in the Notch signaling pathway, (C) the RNA spliceosome in the RNA splicing pathway, (D) the Brd4-PTEFb complex, (E) the NuA4-Kat5 (Tip60) complex, and (F) the Kat7 (Hbo1) protein complex. Each gene is color-coded based on the highest SILAC KO/WT ratios for the gene.

Automatic matches of the figure's words to Homo sapiens gene names (unchecked): FEN1, PCNA, PARP1, LIG1, HDAC1, SM2, SNRPD3, SNRPD2, SNRPA1, SNRNP200, SNRNP70, SNRPC, SF3B2, EFTUD2, PRPF3, PRPF6, SNRPA, SF3B1, PRPF31, SF3A1, PRPF8, SF3B3, PRPF4, PHF5A, DDX23, SF3A3, DDX42, HNRNPA3, HNRNPK, HNRNPA1, U2AF2, DHX15, PCBP1, RBM25, RBM17, PRPF40A, PUF60, HNRNPM, CHERP, TRA2B, PRPF38B, TCERG1, RBMX, DDX5, SMNDC1, ZMAT2, NCBP1, HNRNPU, KAT7, MEAF6, ING4, ING5, CCNT1, DMAP1, BRD4, EPC1, CDK9, EP400, BRD8, SIRT1, ING3, TRRAP, RUVBL1, VPS72, YEATS4, RUVBL2
